Cytosol;Endoplasmic reticulum
Organism: Homo sapiens
Source: HPA subcellular, additional location

Members (5):
CES2, FKBP8, GVQW3, IFRD1, LTC4S